nuclear factor of activated T-cells, cytoplasmic 1
KEGG ortholog K04446
Symbol: NFATC1, NFAT2, NFATC

[Pathways]
* MAPK signaling pathway (map04010)
* Calcium signaling pathway (map04020)
* cGMP-PKG signaling pathway (map04022)
* cAMP signaling pathway (map04024)
* Efferocytosis (map04148)
* Cellular senescence (map04218)
* Wnt signaling pathway (map04310)
* Osteoclast differentiation (map04380)
* C-type lectin receptor signaling pathway (map04625)
* Natural killer cell mediated cytotoxicity (map04650)
* Th1 and Th2 cell differentiation (map04658)
* Th17 cell differentiation (map04659)
* T cell receptor signaling pathway (map04660)
* B cell receptor signaling pathway (map04662)
* Oxytocin signaling pathway (map04921)
* AGE-RAGE signaling pathway in diabetic complications (map04933)
* Yersinia infection (map05135)
* Hepatitis B (map05161)
* Human cytomegalovirus infection (map05163)
* Human T-cell leukemia virus 1 infection (map05166)
* Kaposi sarcoma-associated herpesvirus infection (map05167)
* Human immunodeficiency virus 1 infection (map05170)
* PD-L1 expression and PD-1 checkpoint pathway in cancer (map05235)
* Inflammatory bowel disease (map05321)
* Lipid and atherosclerosis (map05417)

[Functional classification]
* KEGG Orthology (KO) > Brite Hierarchies > Protein families: genetic information processing > Transcription factors
* Transcription factors > Eukaryotic type > beta-Scaffold factors with minor groove contacts > RHR (Rel homology region) NF-AT

[Genes in model organisms]
* Homo sapiens (human): NFAT5, NFATC1, NFATC2, NFATC3, NFATC4
* Mus musculus (house mouse): Nfatc1
* Rattus norvegicus (rat): Nfatc1
* Danio rerio (zebrafish): nfatc1

[References]
* Northrop JP et al. NF-AT components define a family of transcription factors targeted in T-cell activation. Nature 369:497-502 (1994) PMID:8202141
